MNXR119505: reaction in the MetaNetX namespace

Reaction: 2',2'-dihydroxy-2-oxospirilloxanthin (MNXM147736) + 2 an oxidized ferredoxin [iron-sulfur] cluster (MNXM178) + H2O (WATER) = 2'-hydroxy-2-oxospirilloxanthin (MNXM147737) + 2 a reduced ferredoxin [iron-sulfur] cluster (MNXM169) + 2 H(+) (MNXM1) + O2 (MNXM735438)
Mass and charge balanced.
Compounds:
- 2',2'-dihydroxy-2-oxospirilloxanthin (MNXM147736; chebi:91230), C42H58O5, charge 0, SMILES COC(C)(C)C(=O)/C=C/C(C)=C/C=C/C(C)=C/C=C/C(C)=C/C=C/C=C(C)/C=C/C=C(C)/C=C/C=C(C)/C=C/C(O)(O)C(C)(C)OC
- an oxidized ferredoxin [iron-sulfur] cluster (MNXM178; metacycM:Oxidized-ferredoxins), Fe2S2*8, charge 2, SMILES [*][*][Fe+3]1([*][*])[S-2][Fe+3]([*][*])([*][*])[S-2]1
- H2O (WATER; mnx:WATER), H2O, charge 0, SMILES [H]O[H]
- 2'-hydroxy-2-oxospirilloxanthin (MNXM147737; chebi:91229), C42H58O4, charge 0, SMILES COC(C)(C)C(=O)/C=C/C(C)=C/C=C/C(C)=C/C=C/C(C)=C/C=C/C=C(C)/C=C/C=C(C)/C=C/C=C(C)/C=C/C(O)C(C)(C)OC
- a reduced ferredoxin [iron-sulfur] cluster (MNXM169; metacycM:Reduced-ferredoxins), Fe2S2*8, charge 1, SMILES [*][*][Fe+2]1([*][*])[S-2][Fe+3]([*][*])([*][*])[S-2]1
- H(+) (MNXM1; mnx:PROTON), H, charge 1, SMILES [H+]
- O2 (MNXM735438; chebi:15379), O2, charge 0, SMILES O=O

The same reaction in each source database:
- MetaCyc RXN-15630: 2'-hydroxy-2-oxospirilloxanthin + 2 a reduced ferredoxin [iron-sulfur] cluster + dioxygen + 2 H+ => 2',2'-dihydroxy-2-oxospirilloxanthin + 2 an oxidized ferredoxin [iron-sulfur] cluster + H2O
